Transcription factor: KLF1 (KLF transcription factor 1)
Species: Homo sapiens
Database: CollecTRI
Content: signed transcription factor to target gene interactions collected from curated and text-mined resources

Activated targets (5):
- BCL11A (BCL11 transcription factor A): ExTRI, GEREDB; PMID 20676097, 20676099
- CDKN1A (cyclin dependent kinase inhibitor 1A): ExTRI, NTNU curated; PMID 20368355
- CDKN2C (cyclin dependent kinase inhibitor 2C): ExTRI, SIGNOR; PMID 17442339
- HBB (hemoglobin subunit beta): ExTRI, GEREDB, NTNU curated, SIGNOR, TRRUST; PMID 10468560, 10535918, 10575545, 10652365, 10706605, 10990462, 11238130, 11259590, 11287616, 12556498, 14764531, 15384985 and 24 more
- KLF8 (KLF transcription factor 8): ExTRI, NTNU curated, SIGNOR; PMID 18687676

Targets with no sign in the literature, counted as activated by default (25):
- AHSP (alpha hemoglobin stabilizing protein): ExTRI; PMID 16705186, 17069580
- ANK2 (ankyrin 2): GEREDB; PMID 16728274
- CDKN1B (cyclin dependent kinase inhibitor 1B): ExTRI; PMID 11544260
- DNASE1 (deoxyribonuclease 1): ExTRI; PMID 9778250
- DNASE2 (deoxyribonuclease 2, lysosomal): ExTRI; PMID 21807894
- E2F2 (E2F transcription factor 2): ExTRI, NTNU curated; PMID 18852285, 19457859
- FLI1 (Fli-1 proto-oncogene, ETS transcription factor): ExTRI; PMID 12556498, 18523154
- FTMT (ferritin mitochondrial): ExTRI; PMID 11481480
- GP9 (glycoprotein IX platelet): ExTRI; PMID 12556498
- GYPB (glycophorin B (MNS blood group)): ExTRI; PMID 8634425
- HBA2 (hemoglobin subunit alpha 2): ExTRI; PMID 21220744
- HBD (hemoglobin subunit delta): ExTRI; PMID 10575545, 21220744, 8916973
- HBE1 (hemoglobin subunit epsilon 1): ExTRI; PMID 11069894, 17548470
- HBG1 (hemoglobin subunit gamma 1): ExTRI, GEREDB; PMID 10706605, 19220418, 20676097, 21610079, 23161389, 8901569
- HBG2 (hemoglobin subunit gamma 2): ExTRI; PMID 23161389
- IL12B (interleukin 12B): CytReg, ExTRI, GEREDB, TRRUST; PMID 14976188
- KAT2B (lysine acetyltransferase 2B): ExTRI; PMID 9707565
- KLF1 (KLF transcription factor 1): ExTRI; PMID 12556498
- KLF3 (KLF transcription factor 3): ExTRI; PMID 18687676
- PIAS1 (protein inhibitor of activated STAT 1): ExTRI; PMID 17938210
- PRMT1 (protein arginine methyltransferase 1): ExTRI; PMID 23483889
- SLC4A1 (solute carrier family 4 member 1 (Diego blood group)): GEREDB; PMID 16728274
- SMARCA1 (SNF2 related chromatin remodeling ATPase 1): ExTRI; PMID 9778250
- SPMAP2 (sperm microtubule associated protein 2): ExTRI; PMID 17442339
- SPTB (spectrin beta, erythrocytic): GEREDB; PMID 16728274
